st3gal3a (ZFIN:ZDB-GENE-040426-1322)
Organism: Danio rerio
Type: Gene Ontology causal activity model

Annotated activities:
- st3gal3a has N-acetyllactosaminide alpha-2,3-sialyltransferase activity [PMID 15843597]